Organism: Sus scrofa (Pig)

Member: Cell division cycle protein 20 homolog, gene CDC20, UniProt Q5H7C0
  Location: Cytoplasm, cytoskeleton, microtubule organizing center, centrosome. Chromosome, centromere, kinetochore. Cytoplasm, cytoskeleton, spindle pole
  Function: Substrate-specific adapter and activator of the anaphase promoting complex/cyclosome (APC/C) complex that confers substrate specificity by binding to substrates and targeting them to the APC/C complex for ubiquitination and degradation (By similarity). Essential for activating APC/C in the metaphase/anaphase transition of the cell cycle, targeting the degradation of cyclin B and securin (By similarity). Recognizes and binds the destruction box (D box), KEB box and ABBA motifs on protein substrates (By similarity). The CDC20-APC/C complex positively regulates the formation of synaptic vesicle clustering at active zone to the presynaptic membrane in postmitotic neurons (By similarity). CDC20-APC/C-induced degradation of NEUROD2 induces presynaptic differentiation (By similarity). The CDC20-APC/C complex promotes proper dilation formation and radial migration by degrading CCDC41 (By similarity). Component of the mitotic checkpoint complex (MCC), which inhibits APC/C and delays chromosome segregation until all chromosomes are properly attached to the mitotic spindle (By similarity). The MCC, which consists of CDC20, MAD2L1/MAD2, BUB1B/BUBR1 and BUB3, is a key player of the spindle assembly checkpoint (By similarity). The MCC-bound APC/C complex is inactive and this delays the metaphase/anaphase transition (By similarity). When the spindle assembly checkpoint is silenced, the MCC-APC/C complex recruits the E2 enzyme UBCH10 and triggers the auto-ubiquitination of CDC20 in the MCC, thereby reactivating APC/C for transition into anaphase (By similarity).
Member: F-box only protein 32, gene FBXO32, UniProt Q1A730
  Location: Cytoplasm. Nucleus
  Function: Substrate recognition component of a SCF (SKP1-CUL1-F-box protein) E3 ubiquitin-protein ligase complex which mediates the ubiquitination and subsequent proteasomal degradation of target proteins. Probably recognizes and binds to phosphorylated target proteins during skeletal muscle atrophy. Recognizes TERF1. Negatively regulates macrophage efferocytosis by promoting the ubiquitination of the transcription factor KLF4, suppressing the receptor tyrosine kinase MERTK transcription (By similarity). Regulates LPS-induced apoptosis and mitochondrial dysfunction through ANXA1 ubiquitination and degradation (By similarity). Mediates cyclin D1 protein stabilization via 'Lys-27'-linked ubiquitination (By similarity).
Member: Kelch-like ECH-associated protein 1, gene KEAP1, UniProt Q684M4
  Regulation: Ubiquitin ligase activity of the BCR(KEAP1) complex is inhibited by oxidative stress and electrophile metabolites such as sulforaphane. Electrophile metabolites react with reactive cysteine residues in KEAP1 and trigger non-enzymatic covalent modifications of these cysteine residues, leading to inactivate the ubiquitin ligase activity of the BCR(KEAP1) complex. Selective autophagy also inactivates the BCR(KEAP1) complex via interaction between KEAP1 and SQSTM1/p62, which sequesters the complex in inclusion bodies and promotes its degradation.
  Location: Cytoplasm. Nucleus
  Function: Substrate-specific adapter of a BCR (BTB-CUL3-RBX1) E3 ubiquitin ligase complex that regulates the response to oxidative stress by targeting NFE2L2/NRF2 for ubiquitination. KEAP1 acts as a key sensor of oxidative and electrophilic stress: in normal conditions, the BCR(KEAP1) complex mediates ubiquitination and degradation of NFE2L2/NRF2, a transcription factor regulating expression of many cytoprotective genes. In response to oxidative stress, different electrophile metabolites trigger non-enzymatic covalent modifications of highly reactive cysteine residues in KEAP1, leading to inactivate the ubiquitin ligase activity of the BCR(KEAP1) complex, promoting NFE2L2/NRF2 nuclear accumulation and expression of phase II detoxifying enzymes. In response to selective autophagy, KEAP1 is sequestered in inclusion bodies following its interaction with SQSTM1/p62, leading to inactivation of the BCR(KEAP1) complex and activation of NFE2L2/NRF2. The BCR(KEAP1) complex also mediates ubiquitination of SQSTM1/p62, increasing SQSTM1/p62 sequestering activity and degradation (By similarity). The BCR(KEAP1) complex also targets BPTF and PGAM5 for ubiquitination and degradation by the proteasome (By similarity).
  Evidence for the pathway: by similarity
Member: E3 ubiquitin-protein ligase RNF114, gene RNF114, UniProt Q6J1I8, EC 2.3.2.27
  S-ubiquitinyl-[E2 ubiquitin-conjugating enzyme]-L-cysteine + [acceptor protein]-L-lysine = [E2 ubiquitin-conjugating enzyme]-L-cysteine + N(6)-ubiquitinyl-[acceptor protein]-L-lysine. PMID:31413123
  Location: Cytoplasm. Nucleus
  Function: E3 ubiquitin-protein ligase that promotes the ubiquitination of various substrates. In turn, participates in the regulation of many biological processes including cell cycle, apoptosis, osteoclastogenesis as well as innate or adaptive immunity. Acts as negative regulator of NF-kappa-B-dependent transcription by promoting the ubiquitination and stabilization of the NF-kappa-B inhibitor TNFAIP3. May promote the ubiquitination of TRAF6 as well. Also acts as a negative regulator of T-cell activation. Inhibits cellular dsRNA responses and interferon production by targeting MAVS component for proteasomal degradation. Ubiquitinates the CDK inhibitor CDKN1A leading to its degradationand probably also CDKN1B and CDKN1C. This activity stimulates cell cycle G1-to-S phase transition and suppresses cellular senescence. May play a role in spermatogenesis (By similarity). Inhibits classical swine fever virus replication by mediating 'K27'-linked ubiquitination of viral NS4B and inducing its degradation via the proteasome (PubMed:31413123).
  Evidence for the pathway: experimental (PMID:31413123)
Member: E3 ubiquitin-protein ligase RNF19A, gene RNF19A, UniProt Q2VJ60, EC 2.3.2.31
  [E2 ubiquitin-conjugating enzyme]-S-ubiquitinyl-L-cysteine + [acceptor protein]-L-lysine = [E2 ubiquitin-conjugating enzyme]-L-cysteine + [acceptor protein]-N(6)-ubiquitinyl-L-lysine.
  Location: Membrane; Multi-pass membrane protein. Cytoplasm, cytoskeleton, microtubule organizing center, centrosome
  Function: E3 ubiquitin-protein ligase which accepts ubiquitin from E2 ubiquitin-conjugating enzymes UBE2L3 and UBE2L6 in the form of a thioester and then directly transfers the ubiquitin to targeted substrates, such as SNCAIP or CASR.
Member: Suppressor of cytokine signaling 2, gene SOCS2, UniProt Q7YRV6
  Location: Cytoplasm
  Function: Substrate-recognition component of a cullin-5-RING E3 ubiquitin-protein ligase complex (ECS complex, also named CRL5 complex), which mediates the ubiquitination and subsequent proteasomal degradation of target proteins, such as EPOR and GHR. Specifically recognizes and binds phosphorylated proteins via its SH2 domain, promoting their ubiquitination. The ECS(SOCS2) complex acts as a key regulator of growth hormone receptor (GHR) levels by mediating ubiquitination and degradation of GHR, following GHR phosphorylation by JAK2. The ECS(SOCS2) also catalyzes ubiquitination and degradation of JAK2-phosphorylated EPOR.
  Evidence for the pathway: by similarity
Member: TNF receptor-associated factor 6, gene TRAF6, UniProt A7XUJ6, EC 2.3.2.27
  S-ubiquitinyl-[E2 ubiquitin-conjugating enzyme]-L-cysteine + [acceptor protein]-L-lysine = [E2 ubiquitin-conjugating enzyme]-L-cysteine + N(6)-ubiquitinyl-[acceptor protein]-L-lysine.
  Location: Cytoplasm. Cytoplasm, cell cortex. Nucleus. Lipid droplet
  Evidence for the pathway: by similarity
Member: E3 ubiquitin-protein ligase TRIM10, gene TRIM10, UniProt O19085, EC 2.3.2.27
  S-ubiquitinyl-[E2 ubiquitin-conjugating enzyme]-L-cysteine + [acceptor protein]-L-lysine = [E2 ubiquitin-conjugating enzyme]-L-cysteine + N(6)-ubiquitinyl-[acceptor protein]-L-lysine.
  Location: Cytoplasm
  Function: E3 ligase that plays an essential role in the differentiation and survival of terminal erythroid cells (By similarity). May directly bind to PTEN and promote its ubiquitination, resulting in its proteasomal degradation and activation of hypertrophic signaling (By similarity). Acts as a positive regulator of cGAS-STING signaling by mediating 'Lys-27'- and 'Lys-29'-linked polyubiquitination of STING1, promoting STING1 activation (By similarity). In addition, plays a role in immune response regulation by repressing the phosphorylation of STAT1 and STAT2 in the interferon/JAK/STAT signaling pathway independent of its E3 ligase activity. Mechanistically, interacts with the intracellular domain of IFNAR1 and thereby inhibits the association of TYK2 and IFNAR1 (By similarity).
  Evidence for the pathway: by similarity
Member: Ubiquitin-conjugating enzyme E2 D2, gene UBE2D2, UniProt Q06AA9, EC 2.3.2.23, 2.3.2.24
  S-ubiquitinyl-[E1 ubiquitin-activating enzyme]-L-cysteine + [E2 ubiquitin-conjugating enzyme]-L-cysteine = [E1 ubiquitin-activating enzyme]-L-cysteine + S-ubiquitinyl-[E2 ubiquitin-conjugating enzyme]-L-cysteine.
  S-ubiquitinyl-[E1 ubiquitin-activating enzyme]-L-cysteine + [acceptor protein]-L-lysine = [E1 ubiquitin-activating enzyme]-L-cysteine + N(6)-monoubiquitinyl-[acceptor protein]-L-lysine.
  Evidence for the pathway: by sequence model

Pathway: protein ubiquitination (protein modification) in Sus scrofa (Pig).
